EC 1.20.4.3: mycoredoxin (BRENDA)
Reaction: arseno-mycothiol + mycoredoxin = arsenite + mycothiol-mycoredoxin disulfide
Class: Oxidoreductases > Acting on phosphorus or arsenic in donors > With disulfide as acceptor
Synonyms: glutaredoxin A1, Mrx-1, Mrx1, Mrx2, MrxI, mycoredoxin, mycoredoxin 1, mycoredoxin-1, mycoredoxin-2, mycothiol-dependent reductase, Rv2466c, Strop1447
MetaCyc pathways: arsenate detoxification IV (mycothiol)

Protein in Corynebacterium pseudotuberculosis: CPC231_03175 (D9Q987) [Eberle 2018]
Substrates and products in Corynebacterium pseudotuberculosis: insulin + dithiothreitol -> ? [Eberle 2018]
Inhibitors (-) in Corynebacterium pseudotuberculosis: CoA (the enzyme activity is reduced by 80% in the presence of CoA) [Eberle 2018]; Diamide (the enzyme activity is reduced by 95% in the presence of diamide) [Eberle 2018]; ergothioneine (the enzyme activity is reduced by 10% in the presence of ergothioneine) [Eberle 2018]; GSH (the enzyme activity is reduced by 60% in the presence of GSH) [Eberle 2018]; heparin (the enzyme activity is reduced by about 92% in the presence of heparin) [Eberle 2018]; hesperetin (the enzyme activity is reduced by about 75% in the presence of hesperitin) [Eberle 2018]; hesperidin (the enzyme activity is reduced by about 87% in the presence of hesperidin) [Eberle 2018]; suramin (the enzyme activity is reduced by about 87% in the presence of suramin) [Eberle 2018]
Subunits in Corynebacterium pseudotuberculosis: x * 11000, SDS-PAGE [Eberle 2018]; x * 11155, calculated from amino acid sequence [Eberle 2018]
pH optimum in Corynebacterium pseudotuberculosis: 7.4 [Eberle 2018]
pH range in Corynebacterium pseudotuberculosis: 7-8 (more than 60% activity between pH 7.0 and 8.0) [Eberle 2018]
Cloning in Corynebacterium pseudotuberculosis: expressed in Escherichia coli BL21(DE3) cells [Eberle 2018]
Purification in Corynebacterium pseudotuberculosis: Ni-NTA column chromatography and Superdex 75 gel filtration [Eberle 2018]
Names used in Corynebacterium pseudotuberculosis: glutaredoxin A1 [Eberle 2018]; mycoredoxin [Eberle 2018]

Protein in Mycobacterium tuberculosis: studied in [Hugo 2014]; Rv2466c (O53193) [Rosado 2017]
Substrates and products in Mycobacterium tuberculosis: the enzyme directly reduces the oxidized form of alkyl hydroxyperoxide reductase E, through a protein mixed disulfide with the N-terminal cysteine of mycoredoxin-1 and the sulfenic acid derivative of the peroxidatic cysteine of alkyl hydroxyperoxide reductase E [Hugo 2014]; the enzyme receives electrons through the mycothiol/mycothione reductase/NADPH pathway to activate TP053, preferentially via a dithiol-disulfide mechanism. The enzyme uses a monothiol-disulfide exchange mechanism to reduce S-mycothiolated mixed disulfides and intramolecular disulfides. The enzyme has no oxidase properties [Rosado 2017]
Function in Mycobacterium tuberculosis: physiological function (the enzyme is essential for bacterial survival under H2O2 stress) [Rosado 2017]
Variants in Mycobacterium tuberculosis: C19S (inactive) [Rosado 2017]; C22S (the mutant displays a slightly higher reducing activity toward mixed disulfides compared to the wild type enzyme) [Rosado 2017]
Subunits in Mycobacterium tuberculosis: 2 * 23086, liquid chromatography-mass spectrometry [Rosado 2017]
Cloning in Mycobacterium tuberculosis: expressed in Escherichia coli BL21(DE3) cells [Hugo 2014]
Purification in Mycobacterium tuberculosis: Ni-NTA column chromatography and Superdex 75 gel filtration [Hugo 2014]
Names used in Mycobacterium tuberculosis: Mrx1 [Hugo 2014]; mycoredoxin-1 [Hugo 2014]; Mrx2 [Rosado 2017]; mycoredoxin-2 [Rosado 2017]; mycothiol-dependent reductase [Rosado 2017]; Rv2466c [Rosado 2017]

Protein in Corynebacterium glutamicum: studied in [Ordonez 2009, Si 2015a, Si 2015b]
Natural substrates and products in Corynebacterium glutamicum: arseno-mycothiol + mycoredoxin -> arsenite + mycothiol-mycoredoxin disulfide (reduction of arsenate is part of a defense mechanism of the cell against toxic arsenate. The substrate arseno-mycothiol is formed by arsenate-mycothiol transferase. A second mycothiol recycles mycoredoxin and forms mycothione) [Ordonez 2009]
Substrates and products in Corynebacterium glutamicum: arseno-mycothiol + mycoredoxin -> arsenite + mycothiol-mycoredoxin disulfide (product: a second mycothiol recycles mycoredoxin and forms mycothione) [Ordonez 2009]; the enzyme reduces the sulfenic acid intermediate via the formation of an S-mycothiolated methionine sulfoxide reductase A intermediate which is then recycled by mycoredoxin and the second molecule of mycothiol [Si 2015a]; the enzyme serve as reducing power for mycothiol peroxidase [Si 2015b]
Cloning in Corynebacterium glutamicum: expression in Escherichia coli [Ordonez 2009]
Names used in Corynebacterium glutamicum: Mrx1 [Ordonez 2009, Si 2015a]; MrxI [Ordonez 2009]; mycoredoxin 1 [Si 2015a, Si 2015b]; Mrx-1 [Si 2015b]

Protein in Salinispora tropica: studied in [Wu 2010]
Cofactors in Salinispora tropica: mycothiol [Wu 2010]
Function in Salinispora tropica: malfunction (heterologous expression of Strop1447 is not able to rescue a yeast strain lacking arsenate reductase acr2) [Wu 2010]; physiological function (confers arsenate resistance in Salinispora tropica through a mycothiol-dependent arsenate reduction) [Wu 2010]
Molecular weight in Salinispora tropica: 43000 Da (Western blot) [Wu 2010]
pH optimum in Salinispora tropica: 7.5 (assay at) [Wu 2010]
Cloning in Salinispora tropica: expressed in Escherichia coli and yeast [Wu 2010]
Names used in Salinispora tropica: mycoredoxin [Wu 2010]; Strop1447 (gene name, protein comprises two domains an aquaglyceroporin-derived N-terminal channel-like part fused to a C-terminal enzyme domain with similarity to ArsC arsenate reductase) [Wu 2010]

Protein in Mycolicibacterium smegmatis: studied in [Van Laer 2012]
Substrates and products in Mycolicibacterium smegmatis: isoform mycoredoxin-1 acts as an oxidoreductase exclusively linked to the mycothiol electron transfer pathway and can reduce S-mycothiolated mixed disulfides. Mycoredoxin-1 has a redox potential of -218 mV and hydrogen bonding with neighbouring residues lowers the pKa of its N-terminal nucleophilic cysteine [Van Laer 2012]
Function in Mycolicibacterium smegmatis: physiological function (a mycoredoxin-1 deletion strain is more sensitive to oxidative stress than wild-type) [Van Laer 2012]
Post-translational modification in Mycolicibacterium smegmatis: isoform mycoredoxin-1 gets S-mycothiolated on its N-terminal nucleophilic cysteine residue [Van Laer 2012]
Crystal structure in Mycolicibacterium smegmatis: solution structures of oxidized and reduced mycoredoxin-1 reveal a thioredoxin fold with a putative mycothiol-binding site [Van Laer 2012]
Names used in Mycolicibacterium smegmatis: mycoredoxin-1 [Van Laer 2012]

Protein in Mycobacterium tuberculosis H37Rv: Rv2466c (O53193) [Rosado 2017]
Substrates and products in Mycobacterium tuberculosis H37Rv: the enzyme receives electrons through the mycothiol/mycothione reductase/NADPH pathway to activate TP053, preferentially via a dithiol-disulfide mechanism. The enzyme uses a monothiol-disulfide exchange mechanism to reduce S-mycothiolated mixed disulfides and intramolecular disulfides. The enzyme has no oxidase properties [Rosado 2017]

References:
[Ordonez 2009] Ordonez, E.; Van Belle, K.; Roos, G.; De Galan, S.; Letek, M.; Gil, J.A.; Wyns, L.; Mateos, L.M.; Messens, J. Arsenate reductase, mycothiol, and mycoredoxin concert thiol/disulfide exchange (2009), J. Biol. Chem., 284, 15107-15116.
[Wu 2010] Wu, B.; Song, J.; Beitz, E. Novel channel enzyme fusion proteins confer arsenate resistance (2010), J. Biol. Chem., 285, 40081-40087.
[Van Laer 2012] Van Laer, K.; Buts, L.; Foloppe, N.; Vertommen, D.; Van Belle, K.; Wahni, K.; Roos, G.; Nilsson, L.; Mateos, L.M.; Rawat, M.; van Nuland, N.A.; Messens, J. Mycoredoxin-1 is one of the missing links in the oxidative stress defence mechanism of mycobacteria (2012), Mol. Microbiol., 86, 787-804.
[Si 2015a] Si, M.; Zhang, L.; Chaudhry, M.T.; Ding, W.; Xu, Y.; Chen, C.; Akbar, A.; Shen, X.; Liu, S.J. Corynebacterium glutamicum methionine sulfoxide reductase A uses both mycoredoxin and thioredoxin for regeneration and oxidative stress resistance (2015), Appl. Environ. Microbiol., 81, 2781-2796 .
[Si 2015b] Si, M.; Xu, Y.; Wang, T.; Long, M.; Ding, W.; Chen, C.; Guan, X.; Liu, Y.; Wang, Y.; Shen, X.; Liu, S.J. Functional characterization of a mycothiol peroxidase in Corynebacterium glutamicum that uses both mycoredoxin and thioredoxin reducing systems in the response to oxidative stress (2015), Biochem. J., 469, 45-57 .
[Eberle 2018] Eberle, R.J.; Kawai, L.A.; de Moraes, F.R.; Tasic, L.; Arni, R.K.; Coronado, M.A. Biochemical and biophysical characterization of a mycoredoxin protein glutaredoxin A1 from Corynebacterium pseudotuberculosis (2018), Int. J. Biol. Macromol., 107, 1999-2007 .
[Hugo 2014] Hugo, M.; Van Laer, K.; Reyes, A.; Vertommen, D.; Messens, J.; Radi, R.; Trujillo, M. Mycothiol/mycoredoxin 1-dependent reduction of the peroxiredoxin AhpE from Mycobacterium tuberculosis (2014), J. Biol. Chem., 289, 5228-5239 .
[Rosado 2017] Rosado, L.A.; Wahni, K.; Degiacomi, G.; Pedre, B.; Young, D.; de la Rubia, A.G.; Boldrin, F.; Martens, E.; Marcos-Pascual, L.; Sancho-Vaello, E.; Albesa-Jove, D.; Provvedi, R.; Martin, C.; Makarov, V.; Versees, W.; Verniest, G.; Guerin, M.E.; Mateos, L.M.; Manganelli, R.; Messens, J. The antibacterial prodrug activator Rv2466c is a mycothiol-dependent reductase in the oxidative stress response of Mycobacterium tuberculosis (2017), J. Biol. Chem., 292, 13097-13110 .